Curated chemical-gene interactions, Comparative Toxicogenomics Database
Organism: Bos taurus

The compound results in decreased activity of protein:
- LPO (PMID 28594102)

Compound: alpha-resorcylic acid (MeSH C076950)
